Digalactosyldiacylglycerol (1-(9Z,12Z)-octadecadienoyl,2-(4Z,7Z,10Z)-hexadecatrienoyl, 18:2(9Z,12Z)/16:3(4Z,7Z,10Z)) (cpd30244) in ModelSEED biochemistry

Formed in:
- 4 NADPH + O2 + Oxidizedferredoxin + Digalactosyldiacylglycerol (1-(9Z,12Z)-octadecadienoyl,2-(7Z,10Z)-hexadecadienoyl, 18:2(9Z,12Z)/16:2(7Z,10Z)) <=> 2 H2O + 4 NADP + Reducedferredoxin + Digalactosyldiacylglycerol (1-(9Z,12Z)-octadecadienoyl,2-(4Z,7Z,10Z)-hexadecatrienoyl, 18:2(9Z,12Z)/16:3(4Z,7Z,10Z)) (rxn34893)
- 4 NADPH + O2 + Oxidizedferredoxin + Digalactosyldiacylglycerol (1-(9Z)-octadecenoyl,2-(4Z,7Z,10Z)-hexadecatrienoyl, 18:1(9Z)/16:3(4Z,7Z,10Z)) <=> 2 H2O + 4 NADP + Reducedferredoxin + Digalactosyldiacylglycerol (1-(9Z,12Z)-octadecadienoyl,2-(4Z,7Z,10Z)-hexadecatrienoyl, 18:2(9Z,12Z)/16:3(4Z,7Z,10Z)) (rxn34930)
Consumed in:
- H2O + Digalactosyldiacylglycerol (1-(9Z,12Z)-octadecadienoyl,2-(4Z,7Z,10Z)-hexadecatrienoyl, 18:2(9Z,12Z)/16:3(4Z,7Z,10Z)) <=> Galactose + Monogalactosyldiacylglycerol (1-(9Z,12Z)-octadecadienoyl,2-(4Z,7Z,10Z)-hexadecatrienoyl, 18:2(9Z,12Z)/16:3(4Z,7Z,10Z)) (rxn34907)
- 4 NADPH + O2 + Oxidizedferredoxin + Digalactosyldiacylglycerol (1-(9Z,12Z)-octadecadienoyl,2-(4Z,7Z,10Z)-hexadecatrienoyl, 18:2(9Z,12Z)/16:3(4Z,7Z,10Z)) <=> 2 H2O + 4 NADP + Reducedferredoxin + Digalactosyldiacylglycerol (1-(9Z,12Z,15Z)-octadecatrienoyl,2-(4Z,7Z,10Z)-hexadecatrienoyl, 18:3(9Z,12Z,15Z)/16:3(4Z,7Z,10Z)) (rxn34920)